MNXR203625: reaction in the MetaNetX namespace

Reaction: isomotiol (MNXM1412215) = (S)-2,3-epoxysqualene (MNXM727928)
Mass and charge balanced.
Compounds:
- isomotiol (MNXM1412215; chebi:232471), C30H50O, charge 0, SMILES CC(C)[C@H]1CC[C@@H]2[C@]1(C)CC[C@]1(C)C3=C(CC[C@@]21C)[C@@]1(C)CC[C@H](O)C(C)(C)[C@@H]1CC3
- (S)-2,3-epoxysqualene (MNXM727928; chebi:15441), C30H50O, charge 0, SMILES CC(C)=CCC/C(C)=C/CC/C(C)=C/CC/C=C(\C)CC/C=C(\C)CC[C@@H]1OC1(C)C

The same reaction in each source database:
- Rhea 82723: (S)-2,3-epoxysqualene = isomotiol
